CCDC107 (coiled-coil domain containing 107)
Signalling relations curated in SPIKE. Organism: Homo sapiens.

Interacts with: UBQLN4 (Y2H) [PMID 16713569, 17145710]